beta-L-lyxopyranose (cpd27365) in ModelSEED biochemistry

formula C5H10O5, charge 0, mass 150.0; SMILES O[C@@H]1[C@H](O)[C@@H](O)CO[C@@H]1O; InChIKey SRBFZHDQGSBBOR-RSJOWCBRSA-N

Synonyms: beta-L-lyxose

MetaCyc L-LYXOSE

Formed in:
- H2O [inside] + ATP [inside] + beta-L-lyxopyranose [outside] => ADP [inside] + Phosphate [inside] + H+ [inside] + beta-L-lyxopyranose [inside] (rxn18464, EC 3.6.3.17)
- H+ [outside] + beta-L-lyxopyranose [outside] <=> H+ [inside] + beta-L-lyxopyranose [inside] (rxn29121)
- beta-L-lyxopyranose [outside] <=> beta-L-lyxopyranose [inside] (rxn29475)
Consumed in:
- beta-L-lyxopyranose <=> L-Lyxulose (rxn20066, EC 5.1.3.-)